Reaction: Acetyl-CoA + m-Aminophenol <-> Coenzyme A + N-Acetyl-3-aminophenol (SABIO-RK)

Escherichia coli: N-hydroxyarylamine O-acetyltransferase (EC 2.3.1.118).
  - m-Aminophenol + Acetyl-CoA => N-Acetyl-3-aminophenol + Coenzyme A; rate law Ping Pong Bi Bi; recombinant; pH 7.4, 37 °C; Km(m-Aminophenol) 0.00171 M, Vmax/Km(m-Aminophenol) 0.002667 l g^-1 s^-1, Vmax 4.667e-06 mol s^-1 g^-1, concentration(m-Aminophenol) 0 to 0.002 M, concentration(Acetyl-CoA) 0.0005 M